MNXR100019: Galactitol exchange

Reaction: galactitol (MNXM1233) [side 1] = galactitol (MNXM1233) [side 2]
Mass and charge balanced. Transport between compartments.

The same reaction in each source database:
- BiGG EX_galt_e (Galactitol exchange): Galactitol [model boundary] = Galactitol [extracellular]
- BiGG GALTt (Transport of Galactitol): Galactitol [extracellular] = Galactitol [cytosol]
- BiGG GALTtex (Galactitol transport via diffusion (extracellular to periplasm)): Galactitol [periplasm] = Galactitol [extracellular]
- Rhea 33143: galactitol(in) = galactitol(out)
- ModelSEED rxn08587 (Galactitol transport via diffusion (extracellular to periplasm); GALTtex; Galactitol transport via diffusion): Dulcose [inside] = Dulcose [outside]
- ModelSEED rxn29468 (TRANS-RXNAVI-26433.ce.brachyexp.GALACTITOL_GALACTITOL; Galactitol transport via diffusion): Dulcose [outside] = Dulcose [inside]
- VMH GALTt: galactitol [cytosol] => galactitol [extracellular]
- VMH GALTtex: galactitol [extracellular] => galactitol [periplasm]
